Left side:
- 2'-deoxyuridine (inside): CHEBI:16450; formula C9H12N2O5, charge 0; SMILES O=c1ccn([C@H]2C[C@H](O)[C@@H](CO)O2)c(=O)[nH]1
- H(+) [hydron] (inside): CHEBI:15378; formula H, charge 1; SMILES [H+]
Right side:
- 2'-deoxyuridine (outside): CHEBI:16450; formula C9H12N2O5, charge 0; SMILES O=c1ccn([C@H]2C[C@H](O)[C@@H](CO)O2)c(=O)[nH]1
- H(+) [hydron] (outside): CHEBI:15378; formula H, charge 1; SMILES [H+]
Reaction SMILES (left to right): O=C1C=CN([C@H]2C[C@H](O)[C@@H](CO)O2)C(=O)N1.[H+]>>O=C1C=CN([C@H]2C[C@H](O)[C@@H](CO)O2)C(=O)N1.[H+]
Status: approved, transport across a membrane, chemically balanced.

These participants make up RHEA:29967: 2'-deoxyuridine(in) + H(+)(in) = 2'-deoxyuridine(out) + H(+)(out)
Cross-references: EcoCyc TRANS-RXN-108F; MetaCyc TRANS-RXN-108F
